Organism: Escherichia coli K-12 MG1655
EC: 7.1.1.-
Location: Cell inner membrane; Multi-pass membrane protein
General function: Involved in NADH dehydrogenase (ubiquinone) activity
Specific function: NDH-1 shuttles electrons from NADH, via FMN and iron- sulfur (Fe-S) centers, to quinones in the respiratory chain. The immediate electron acceptor for the enzyme in this species is believed to be ubiquinone. Couples the redox reaction to proton translocation (for every two electrons transferred, four hydrogen ions are translocated across the cytoplasmic membrane), and thus conserves the redox energy in a proton gradient

Reactions
Ubiquinol-8 + Acceptor <=> Ubiquinone-1 + Reduced acceptor
a menaquinone + 4 Hydrogen ion + NADH => a menaquinol + NAD
4 Hydrogen ion + Menaquinone 8 + NADH => Menaquinol 8 + NAD + 3 Hydrogen ion
NADH + Ubiquinone-1 <=> NAD + Ubiquinol-8

Metabolites
2-Demethylmenaquinol 8; 2-Demethylmenaquinone 8; Hydrogen ion; Hydroquinone; Menaquinol 8; NAD; NADH; Quinone; Ubiquinol-1; Ubiquinol-8; Ubiquinone-1; Ubiquinone-8

Gene Ontology
Function: catalytic activity; NADH dehydrogenase (quinone) activity; NADH dehydrogenase (ubiquinone) activity; NADH dehydrogenase activity; oxidoreductase activity; oxidoreductase activity, acting on NADH or NADPH
Process: ATP synthesis coupled electron transport; cellular metabolic process; electron transport chain; generation of precursor metabolites and energy; metabolic process; oxidation reduction; respiratory electron transport chain

References
PMID 9278503, PMID 15919996, PMID 16738553, PMID 7690854, PMID 9205837

Protein: NADH-quinone oxidoreductase subunit L (nuoL, b2278, UniProt P33607); also called NADH dehydrogenase I subunit L, NDH-1 subunit L, NUO12